Organism: Salmonella paratyphi A (strain AKU_12601)

Sub-pathway: dimethylallyl diphosphate from (2E)-4-hydroxy-3-methylbutenyl diphosphate
Step 1 of 1: 4-hydroxy-3-methylbut-2-enyl diphosphate reductase, gene ispH (SSPA0046), UniProt B5BLL3, EC 1.17.7.4
  isopentenyl diphosphate + 2 oxidized [2Fe-2S]-[ferredoxin] + H2O = (2E)-4-hydroxy-3-methylbut-2-enyl diphosphate + 2 reduced [2Fe-2S]-[ferredoxin] + 2 H(+) [RHEA:24488]
  dimethylallyl diphosphate + 2 oxidized [2Fe-2S]-[ferredoxin] + H2O = (2E)-4-hydroxy-3-methylbut-2-enyl diphosphate + 2 reduced [2Fe-2S]-[ferredoxin] + 2 H(+) [RHEA:24825]
  Cofactors: [4Fe-4S] cluster
  Evidence for the pathway: by sequence model

Sub-pathway: dimethylallyl diphosphate from isopentenyl diphosphate
Step 1 of 1: Isopentenyl-diphosphate Delta-isomerase, gene idi (SSPA2708), UniProt B5BFK4, EC 5.3.3.2
  isopentenyl diphosphate = dimethylallyl diphosphate [RHEA:23284]
  Cofactors: Mg(2+), Mn(2+)
  Location: Cytoplasm
  Evidence for the pathway: by sequence model

Pathway: dimethylallyl diphosphate biosynthesis (isoprenoid biosynthesis) in Salmonella paratyphi A (strain AKU_12601).
